Sulfate Assimilation Shewanella

Functional roles, each with the reactions it catalyses.

Serine acetyltransferase (EC 2.3.1.30)
  rxn00423: Acetyl-CoA + L-Serine <=> CoA + O-Acetyl-L-serine
Cysteine synthase (EC 2.5.1.47)
  rxn00649: H2S + O-Acetyl-L-serine => Acetate + L-Cysteine
  rxn05733: H2S2O3 + O-Acetyl-L-serine + trdrd <=> Acetate + H+ + Sulfite + L-Cysteine + trdox
Cysteine synthase B (EC 2.5.1.47)
  rxn00649: H2S + O-Acetyl-L-serine => Acetate + L-Cysteine
Uroporphyrinogen-III methyltransferase (EC 2.1.1.107)
  rxn05005: S-Adenosyl-L-methionine + UroporphyrinogenIII <=> S-Adenosyl-homocysteine + H+ + Precorrin 1
  rxn05006: S-Adenosyl-L-methionine + Precorrin 1 <=> S-Adenosyl-homocysteine + Precorrin 2
3'(2'),5'-bisphosphate nucleotidase (EC 3.1.3.7)
  rxn00137: H2O + Adenosine 3-5-bisphosphate <=> Phosphate + AMP
Adenylylsulfate kinase (EC 2.7.1.25)
  rxn00361: ATP + APS <=> ADP + 3-phosphoadenylylsulfate + H+
Phosphoadenylyl-sulfate reductase [thioredoxin] (EC 1.8.4.8)
  rxn05239: 3-phosphoadenylylsulfate + trdrd <=> Adenosine 3-5-bisphosphate + H+ + Sulfite + trdox
  rxn05256: APS + trdrd <=> AMP + H+ + Sulfite + trdox
Sulfite reductase [NADPH] flavoprotein alpha-component (EC 1.8.1.2)
  rxn00623: 3 NADPH + 3 H+ + Sulfite => 3 H2O + 3 NADP + H2S
Sulfite reductase [NADPH] hemoprotein beta-component (EC 1.8.1.2)
  rxn00623: 3 NADPH + 3 H+ + Sulfite => 3 H2O + 3 NADP + H2S
Sulfate adenylyltransferase subunit 1 (EC 2.7.7.4)
  rxn00379: PPi + APS => ATP + Sulfate + H+
  rxn09240: H2O + ATP + GTP + Sulfate <=> Phosphate + PPi + GDP + APS
Sulfate adenylyltransferase subunit 2 (EC 2.7.7.4)
  rxn00379: PPi + APS => ATP + Sulfate + H+
  rxn09240: H2O + ATP + GTP + Sulfate <=> Phosphate + PPi + GDP + APS
Sulfate and thiosulfate binding protein CysP
  rxn05153: H2O [inside] + ATP [inside] + Sulfate [outside] => ADP [inside] + Phosphate [inside] + Sulfate [inside] + H+ [inside]
  rxn05176: H2O [inside] + ATP [inside] + H2S2O3 [outside] => ADP [inside] + Phosphate [inside] + H+ [inside] + H2S2O3 [inside]
Sulfate and thiosulfate import ATP-binding protein CysA (EC 3.6.3.25)
  rxn05153: H2O [inside] + ATP [inside] + Sulfate [outside] => ADP [inside] + Phosphate [inside] + Sulfate [inside] + H+ [inside]
  rxn05176: H2O [inside] + ATP [inside] + H2S2O3 [outside] => ADP [inside] + Phosphate [inside] + H+ [inside] + H2S2O3 [inside]
Sulfate transport system permease protein CysT
  rxn05153: H2O [inside] + ATP [inside] + Sulfate [outside] => ADP [inside] + Phosphate [inside] + Sulfate [inside] + H+ [inside]
Sulfate transport system permease protein CysW
  rxn05153: H2O [inside] + ATP [inside] + Sulfate [outside] => ADP [inside] + Phosphate [inside] + Sulfate [inside] + H+ [inside]
Sulfate transporter, CysZ-type
  rxn05153: H2O [inside] + ATP [inside] + Sulfate [outside] => ADP [inside] + Phosphate [inside] + Sulfate [inside] + H+ [inside]

Class: Experimental Subsystems